# AT2G31690, triacylglycerol lipase (Arabidopsis thaliana)

Lipid-related gene in the LIPID MAPS Proteome Database (LMP010858). Gene ID 817725. UniProt Q9SIN9.

Synonyms: T9H9.21; T9H9_21
Alternate names: triacylglycerol lipase
EC Number: 3.1.1.-
Summary: encodes a triacylglycerol lipase located in plastoglobuli and involved in the degradation of triacylglycerol. It also has impact on leaf senescence and maintaining the structural integrity of thylakoids.
Disruption Phenotype: No visible phenotype under standard growth phenotype. {ECO:0000269 PubMed:20348210}.
Function: Acylhydrolase that catalyzes the hydrolysis of phosphatidylcholine at the sn-1 position. Has a strong galactolipase activity toward monogalactosyldiacylglycerol (MGDG) and digalactosyldiacylglycerol (DGDG). Low triacylglycerol (TAG) lipase activity. Plays a role in plant growth and in leaf senescence. {ECO:0000269 PubMed:17259290}.
Induction: Not induced by wounding. {ECO:0000269 PubMed:18267087}.
Similarity: Belongs to the AB hydrolase superfamily. Lipase family. {ECO:0000305}.
Subcellular Location: Plastid, chloroplast, plastoglobule {ECO:0000269 PubMed:17259290, ECO:0000269 PubMed:19527719}.
Tissue Specificity: Ubiquitous. Highest expression in flowers and leaves. {ECO:0000269 PubMed:17259290, ECO:0000269 PubMed:19527719}.
BioCyc pathways: phosphatidylcholine acyl editing; phospholipases; triacylglycerol degradation
GO function: galactolipase activity (IDA); phosphatidylcholine 1-acylhydrolase activity (IDA); triglyceride lipase activity (IDA)
GO process: leaf senescence (IMP); thylakoid membrane organization (IDA); triglyceride catabolic process (IDA)
GO component: chloroplast stroma (IDA)
Domains: Alpha/Beta hydrolase fold; Fungal lipase-like domain